Reaction: D-glucuronate + H(+) + Cerivastatin-M1 = Cerivastatin-M1-glucuronide + H2O
Mass and charge balanced.
Compounds:
- D-glucuronate (MNXM1105765; chebi:58720), C6H9O7, charge -1, SMILES O=C([O-])[C@H]1OC(O)[C@H](O)[C@@H](O)[C@@H]1O
- H(+) (MNXM1; mnx:PROTON), H, charge 1, SMILES [H+]
- Cerivastatin-M1 (MNXM744666; biggM:crvsm1), C24H29FNNaO5, charge 0, SMILES CC(C)C1=NC(C(C)C)=C(/C=C/C(O)CC(O)C(=O)O[Na])C(C2=CC=C(F)C=C2)=C1CO
- Cerivastatin-M1-glucuronide (MNXM744673; biggM:cvm1gluc), C30H37FNNaO11, charge 0, SMILES CC(C)C1=NC(C(C)C)=C(COC2OC(C(=O)O)C(O)C(O)C2O)C(C2=CC=C(F)C=C2)=C1/C=C/C(O)CC(O)C(=O)O[Na]
- H2O (WATER; mnx:WATER), H2O, charge 0, SMILES [H]O[H]

The same reaction in each source database:
- BiGG: D-Glucuronate + Cerivastatin-M1 = H2O H2O + Cerivastatin-M1-glucuronide

Names: Beta-glucuronidase of cerivastatin-M1-glucuronide to M1 form

Source identifiers: BiGG CRVSM1hr
MetaNetX MNXR155372
